Organism: Homo sapiens
Source: TRRUST v2
Content: regulatory links found by sentence-based text mining and checked by hand

Targets, direction not stated (1):
- MYC (MYC proto-oncogene, bHLH transcription factor): PMID 9797456

Transcription factor: BIN1 (bridging integrator 1)
